# LiuR regulon

Organism: Azotobacter vinelandii AvOP
Source: RegPrecise 3
Regulator type: Transcription factor
Regulation mode: repressor
Size: 6 genes in 1 operons
Method: comparative genomics reconstruction; positions are relative to the first gene's start codon

Regulated operons:
Operon liuR-liuA-liuB-liuC-liuD-liuE
  Sites: GTTTACGTTTACGTAAAG at -38 (score 6.3); GTTTACGTAAAGGTAATA at -32 (score 5.4)
  liuR (Avin_49570): Predicted transcriptional regulator LiuR of leucine degradation pathway, MerR family
  liuA (Avin_49560): Isovaleryl-CoA dehydrogenase (EC 1.3.99.10)
  liuB (Avin_49550): Methylcrotonyl-CoA carboxylase carboxyl transferase subunit (EC 6.4.1.4)
  liuC (Avin_49530): Methylglutaconyl-CoA hydratase (EC 4.2.1.18)
  liuD (Avin_49520): Methylcrotonyl-CoA carboxylase biotin-containing subunit (EC 6.4.1.4)
  liuE (Avin_49510): Hydroxymethylglutaryl-CoA lyase (EC 4.1.3.4)

Biological process: Branched-chain amino acid degradation
Regulator family: MerR
Regulator locus tag: Avin_49570
Regulog: LiuR - Pseudomonadaceae
